SQLE (Squalene monooxygenase, Q14534), Homo sapiens
===================================================

Lipid metabolism enzyme curated in SwissLipids (SLP:000001243). Curated reactions: 1.

1. O2 + squalene + reduced-[NADPH--hemoprotein reductase] => (S)-2,3-epoxysqualene + H2O + H+ + oxidized-[NADPH--hemoprotein reductase] (RHEA:25283)